RGS2 (regulator of G-protein signaling 2, 24kDa)
Signalling relations curated in SPIKE. Organism: Homo sapiens.

- Interacts with: MOGAT3 (Y2H) [PMID 16169070]; COPB1 (IP) [PMID 16713569]; PRKN (IP) [PMID 16169070]; INTS6 (IP) [PMID 17353931]; NIPSNAP1 (IP) [PMID 16169070]; COPB2 (IP) [PMID 16189514]; GNAS (IP) [PMID 16189514]; HSPA8 (IP) [PMID 16169070]; NINL (Y2H) [PMID 16189514]; GIT1 (IP) [PMID 16169070]; VPS29 (IP) [PMID 16169070]; EIF3E (Y2H) [PMID 17145710, 17353931]; CTSH (Y2H) [PMID 16169070]; DLC1 (Y2H) [PMID 16169070]; PRKCG (IP) [PMID 16713569]; PRKCB (IP) [PMID 16189514]; ARFGAP1 (IP) [PMID 16169070]; PRKCSH (IP) [PMID 16169070]; CCNH (Y2H) [PMID 16169070]; SCN5A (IP) [PMID 16169070]; DDR1 (IP) [PMID 16169070]; IBTK (IP) [PMID 17353931]; CTSB (IP) [PMID 16169070]; GNA15 (IP) [PMID 16189514]; PPP1R9A [PMID 17464283]
- Interacts with: DYNLL1 (IP) [PMID 16169070]; LRFN1 (Y2H) [PMID 16169070, 17145710]; WDR74 (Y2H) [PMID 16169070, 17145710]